Succinate dehydrogenase cytochrome b560 subunit, mitochondrial (gene SDHC, UniProt P35720, BMDBP00018)

Organism: Bos taurus
Type: enzyme
General function: Energy production and conversion
Specific function: Membrane-anchoring subunit of succinate dehydrogenase (SDH) that is involved in complex II of the mitochondrial electron transport chain and is responsible for transferring electrons from succinate to ubiquinone (coenzyme Q).

Pathways
Carbohydrate metabolism; Tricarboxylic acid cycle

Associated metabolites
Iron; Heme